MNXR169325: long-chain alkane monooxygenase

Reaction: FMNH2 + a long-chain alkane + O2 = FMN + a long chain fatty alcohol + H2O
Not balanced or not checked.
Compounds:
- FMNH2 (MNXM1107623; chebi:57618), C17H21N4O9P, charge -2, SMILES CC1=C(C)C=C2C(=C1)NC1=C(NC(=O)NC1=O)N2C[C@H](O)[C@H](O)[C@H](O)COP(=O)([O-])[O-]
- a long-chain alkane (MNXM728966; chebi:83563), H4*, charge 0, SMILES [H][*]([H])([H])[H]
- O2 (MNXM735438; chebi:15379), O2, charge 0, SMILES O=O
- FMN (MNXM1364148; chebi:58210), C17H18N4O9P, charge -3, SMILES CC1=C(C)C=C2C(=C1)N=C1C(=O)[N-]C(=O)N=C1N2C[C@H](O)[C@H](O)[C@H](O)COP(=O)([O-])[O-]
- a long chain fatty alcohol (MNXM731260; chebi:17135), H4O*, charge 0, SMILES [H]O[*]([H])([H])[H]
- H2O (WATER; mnx:WATER), H2O, charge 0, SMILES [H]O[H]
EC numbers: 1.14.14.28 (long-chain alkane monooxygenase)

The same reaction in each source database:
- Rhea 49060: a long-chain alkane + FMNH2 + O2 = a long chain fatty alcohol + FMN + H2O + H(+)
